Reaction: BCKDH phosphorylated (MNXM1137462) + ADP (MNXM40333) = BCKDH (MNXM1137463) + ATP (MNXM3)
Not balanced or not checked.
Compounds:
- BCKDH phosphorylated (MNXM1137462; sabiorkM:32115)
- ADP (MNXM40333; chebi:456216), C10H12N5O10P2, charge -3, SMILES NC1=NC=NC2=C1N=CN2[C@@H]1O[C@H](COP(=O)([O-])OP(=O)([O-])[O-])[C@@H](O)[C@H]1O
- BCKDH (MNXM1137463; sabiorkM:32116)
- ATP (MNXM3; chebi:30616), C10H12N5O13P3, charge -4, SMILES NC1=NC=NC2=C1N=CN2[C@@H]1O[C@H](COP(=O)([O-])OP(=O)([O-])OP(=O)([O-])[O-])[C@@H](O)[C@H]1O

The same reaction in each source database:
- SABIO-RK: ATP + BCKDH = ADP + BCKDH phosphorylated

Names: [3-methyl-2-oxobutanoate dehydrogenase (acetyl-transferring)] kinase
EC numbers: 2.7.11.4 ([3-methyl-2-oxobutanoate dehydrogenase (acetyl-transferring)] kinase)
Source identifiers: SABIO-RK 15750
MetaNetX MNXR195137
